Pathway figure: TNFA and Reactive Oxygen Signaling in Vascular Smooth Muscle Cells in Hypertension and Atherosclerosis
Paper: TNFα and Reactive Oxygen Signaling in Vascular Smooth Muscle Cells in Hypertension and Atherosclerosis. Fred S Lamb, et al. Am J Hypertens. 2020 Oct;33(10):902-913. PMC7577645, F2
Candidate Homo sapiens genes, from OCR of the figure and alias matching: TNF, TRADD, TRAF2, NOX1, RAC1, RFK, NOXA1, EEA1

Caption: Schematic representation of the complex interplay between the TNFR1, Nox1, and anion channels in oxidant-dependent signaling. The close association of these 3 proteins along with aquaporins may provide a mechanism by which highly localized changes in O2·− and H2O2 concentrations can affect intracellular signaling processes. Furthermore, endocytosis of redox-active vesicles that can by trafficked along the cytoskeleton may allow local delivery of oxidants throughout the cytoplasm. Collectively, this inflammatory signaling pathway influences NF-κB activation via redox-dependent activation of ASK1. Downstream activation of the p38 MAPK is a prime driver of NF-κB activation while JNK provides negative feedback regulation of Nox1. ERK also contributes to NF-κB activation but by an ASK1-independent mechanism that requires receptor endocytosis. LRRC8 anion channels support Nox1 activity at the plasma membrane while ClC-3 appears to be required for generation of endosomal O2·−. Understanding the details of O2·−-dependent TNFα signaling may identify novel opportunities to disrupt the process for therapeutic purposes. Abbreviations: ASK1, apoptosis signal-regulating kinase 1; ClC-3, Chloride Channel 3; ERK, extracellular signal-regulated kinase; H2O2, hydrogen peroxide; JNK, c-jun N-terminal kinase; LRRC8, leucine-rich repeat containing 8; NF-κB, nuclear factor-kappaB; Nox1, nicotinamide adenine dinucleotide phosphate oxidase 1; O2·−, superoxide; TNFα, tumor necrosis factor alpha; TNFR1, TNFα receptor type 1.
